A lipid-related gene of Rattus norvegicus (LIPID MAPS Proteome Database).

GO function: bile acid:sodium symporter activity (IEA)
GO process: response to retinoic acid (IEA)
GO component: membrane (IEA)
Domains: Bile acid:sodium symporter/arsenical resistance protein Acr3

This is Slc10a3, solute carrier family 10, member 3 (Rattus norvegicus).